A compound

Properties:
  Formula: C21H24O5
  Exact mass: 356.1624
  Mol weight: 356.41

The compound described above: Gingerenone A
KEGG compound C10460

Cross-references:
  CAS: 128700-97-0
  PubChem: 12643
  KNApSAcK: C00002747
  NIKKAJI: J282.842A
